HADHA (Homo sapiens): relations recorded in PathBank
The pairs below are inferred automatically from reactions and complexes. Any citations are for those, not for the pair itself.

HADHA catalyses a step that follows the step catalysed by ACSS1; ACSS2; ALAS1 [PMID 1550553, 1939222, 16121195]; ALDH1B1; ALDH2; ALDH4A1; ALDH6A1; CRAT; CS [PMID 1550553, 6824331, 9792662, 9809442, 25537779, 28887308 and 1 more]; DLAT; GCAT; GLYAT [PMID 931988, 1550553, 3705620, 7802672]; GPAM; HIBCH [PMID 1550553, 8824301]; HMGCL; HMGCS2 [PMID 1550553, 11479731]; MDH2; NMNAT3; OXCT1; PDHA1; PDHB; SUCLG1 [PMID 1550553, 9765290, 9765291, 10727444, 13181903, 15234968 and 3 more]; SUCLG2 [PMID 1550553, 9765290, 9765291, 10727444, 13181903, 15234968 and 2 more].
HADHA catalyses a step that precedes the step catalysed by ACSM2B [PMID 3705620, 5862532, 10434065, 11470804, 12616642, 19737925]; ACSS1 [PMID 16788062, 17762044, 19737925]; ACSS2; ALDH1B1; ALDH2; ALDH4A1; ALDH6A1 [PMID 1527093, 10947204, 19737925]; BCKDHA [PMID 2188967, 7918575, 10745006, 11839747, 15946682, 19737925]; BCKDHB [PMID 2188967, 7918575, 10745006, 11839747, 15946682, 19737925]; CPS1; CRAT; CS [PMID 1550553, 6824331, 9792662, 9809442, 25537779, 28887308 and 1 more]; DBT [PMID 2188967, 7918575, 10745006, 11839747, 15946682, 19737925]; DLAT [PMID 3174635, 9045657, 16049940, 19737925]; GCAT [PMID 3536927, 10712613, 19737925]; GLS2; GLUD1; HMGCS2 [PMID 1550553, 11479731]; MDH2; NNT; OXCT1; PCCA; PCCB; PDHA1 [PMID 3174635, 9045657, 16049940, 19737925]; PDHB [PMID 3174635, 9045657, 16049940, 19737925].
HADHA catalyses a step that precedes the step catalysed by SOD1; SOD2; SOD3; SUCLG1; SUCLG2.